Reaction: H2O + 15H-11,12-EETA <-> 11,12,15-THETA (SABIO-RK)
Pathways: Arachidonic acid metabolism; Metabolic pathways
KEGG Reaction: R07044